(7Z,10Z,13Z,16Z,19Z)-Docosapentaenoyl-CoA (cpd14887) in ModelSEED biochemistry

formula C43H64N7O17P3S, charge -4, mass 1076.0; SMILES CC/C=C\C/C=C\C/C=C\C/C=C\C/C=C\CCCCCC(=O)SCCNC(=O)CCNC(=O)[C@H](O)C(C)(C)COP(=O)([O-])OP(=O)([O-])OC[C@H]1O[C@@H](n2cnc3c(N)ncnc32)[C@H](O)[C@@H]1OP(=O)([O-])[O-]; InChIKey NDRVWKXEWNMEEO-HVGANWHPSA-J

Synonyms: (7Z,10Z,13Z,16Z,19Z)-docosa-7,10,13,16,19-pentaenoyl-CoA; (7Z,10Z,13Z,16Z,19Z)-docosapentaenoyl-coenzyme A(4-); 3'-phosphonatoadenosine 5'-{3-[(3R)-4-({3-[(2-{[(7Z,10Z,13Z,16Z,19Z)-docosa-7,10,13,16,19-pentaenoyl]sulfanyl}ethyl)amino]-3-oxopropyl}amino)-3-hydroxy-2,2-dimethyl-4-oxobutyl] diphosphate}; docosapentaenoyl-CoA(4-)

KEGG C16166; MetaCyc CPD-14426; ChEBI 73870; BiGG clpndcoa

Formed in:
- Donor-H2 + docosapentaenoyl-2-enoyl-CoA <=> (7Z,10Z,13Z,16Z,19Z)-Docosapentaenoyl-CoA + Acceptor (rxn46338)
- NADPH + H+ + docosapentaenoyl-2-enoyl-CoA => NADP + (7Z,10Z,13Z,16Z,19Z)-Docosapentaenoyl-CoA (rxn50990)
- O2 + 2 H+ + (7Z,10Z,13Z,16Z)-Docosatetraenoyl-CoA + 2 Fe(II)-[cytochrome b5] <=> 2 H2O + (7Z,10Z,13Z,16Z,19Z)-Docosapentaenoyl-CoA + 2 Fe(III)-[cytochrome b5] (rxn51171)
Consumed in:
- H2O + (7Z,10Z,13Z,16Z,19Z)-Docosapentaenoyl-CoA => CoA + H+ + Docosapentaenoic acid (rxn11724, EC 3.1.2.-)
- O2 + 2 H+ + (7Z,10Z,13Z,16Z,19Z)-Docosapentaenoyl-CoA + 2 FERROCYTOCHROME-B5 <=> 2 H2O + (4Z,7Z,10Z,13Z,16Z,19Z)-Docosahexaenoyl-CoA + 2 FERRICYTOCHROME-B5 (rxn44333)
- H+ + RH + (7Z,10Z,13Z,16Z,19Z)-Docosapentaenoyl-CoA <=> CoA + CPD-17354 (rxn46458)
- H+ + Malonyl-CoA + (7Z,10Z,13Z,16Z,19Z)-Docosapentaenoyl-CoA <=> CoA + CO2 + (9Z,12Z,15Z,18Z,21Z)-3-oxotetracosa-9,12,15,18,21-pentaenoyl-CoA (rxn46895)
- O2 + 2 H+ + (7Z,10Z,13Z,16Z,19Z)-Docosapentaenoyl-CoA + Donor-H2 <=> 2 H2O + (4Z,7Z,10Z,13Z,16Z,19Z)-Docosahexaenoyl-CoA + Sulfur-Acceptors (rxn50963)
- O2 + 2 H+ + (7Z,10Z,13Z,16Z,19Z)-Docosapentaenoyl-CoA + 2 Fe(II)-[cytochrome b5] <=> 2 H2O + (4Z,7Z,10Z,13Z,16Z,19Z)-Docosahexaenoyl-CoA + 2 Fe(III)-[cytochrome b5] (rxn55508)